A KEGG ortholog group

## Functional classification
  KEGG Orthology (KO) > Brite Hierarchies > Protein families: signaling and cellular processes > Exosome
  Exosome > Exosomal proteins > Exosomal proteins of melanoma cells

This ortholog is melanocyte protein PMEL.
KEGG ortholog K17304
Symbol: PMEL, SILV

## Genes in model organisms
  Homo sapiens (human): PMEL
  Mus musculus (house mouse): Pmel
  Rattus norvegicus (rat): Pmel
  Danio rerio (zebrafish): pmela, pmelb

## References
  Berson JF et al. Pmel17 initiates premelanosome morphogenesis within multivesicular bodies. Mol Biol Cell 12:3451-64 (2001) PMID:11694580
